YWHAH (Homo sapiens): relations recorded in INOH
Pathway Commons derived these pairs by rule from the database's reactions. Any PMIDs belong to those reactions, and may not test the pair. Where INOH names a whole class, such as kinases, every member is listed, tested or not.

YWHAH changes the state of LEF1 [PMID 15066285, 15473860]; TCF7 [PMID 15066285, 15473860]; TCF7L1 [PMID 15066285, 15473860]; TCF7L2 [PMID 15066285, 15473860].
YWHAH controls transport of LEF1 [PMID 15066285, 15473860]; TCF7 [PMID 15066285, 15473860]; TCF7L1 [PMID 15066285, 15473860]; TCF7L2 [PMID 15066285, 15473860].